Caption: The TCA cycle and electron transport enzymes. Mutants with gene deletions that lack the indicated proteins were tested for surface motility. Enzyme abbreviations: AcnB, aconitate hydratase B; CyoA, cytochrome bo3 ubiquinol oxidase subunit 2; FdhF, formate dehydrogenase H; GlpA, anaerobic glycerol-3-phosphate dehydrogenase subunit A; GlpD, aerobic glycerol 3-phosphate dehydrogenase; GltA, citrate synthase; HyaA, hydrogenase 1 small subunit; Lpd, lipoamide dehydrogenase; MenA, 1,4-dihydroxy-2-naphthoate octaprenyltransferase in menaquinone synthesis; NuoC, NADH:quinone oxidoreductase subunit CD; PoxB, pyruvate oxidase; SdhA and SdhB, two components of succinate dehydrogenase; SucA and SucB, two components of α-ketoglutarate dehydrogenase; SucC and SucD, the two components of succinyl-CoA synthetase; UbiF, 2-octaprenyl-3-methyl-6-methoxy-1,4-benzoquinol hydroxylase in ubiquinol biosynthesis. OAA, oxaloacetate.
Paper: Nutrient and Energy Pathway Requirements for Surface Motility of Nonpathogenic and Uropathogenic Escherichia coli. Sushmita Sudarshan, et al. J Bacteriol. 2021 Jun;203(11):e00467-20. PMC8117529, F12
Pathway figure: Nutrient and Energy Pathway Requirements for Surface Motility of Nonpathogenic and Uropathogenic Escherichia coli
